# Benzo[e]pyrene
KEGG compound C14435
Also called: 1,2-Benzpyrene

## Properties
Formula: C20H12
Exact mass: 252.0939
Mol weight: 252.31

## Cross-references
CAS: 192-97-2
PubChem: 17395435
ChEBI: 34567
J-GLOBAL: J2.971H
